MNXR111806: isoniazid amidohydrolase

Reaction: H(+) + isonicotinate + hydrazine = isoniazid + H2O
Mass and charge balanced.
EC numbers: 3.1.1.1 (carboxylesterase); 3.5.1.-

The same reaction in each source database:
- KEGG R08251 (isoniazid amidohydrolase): Isoniazid + H2O <=> Isonicotinic acid + Hydrazine
- ModelSEED rxn11779 (R08251): H2O + Isoniazid = H+ + Hydrazine + Isonicotinic acid
